# IFNAR1+IFNAR2
Organism: Homo sapiens
Identifier: complex of P17181_P48551

Regulation collected from pathway and interaction resources:
1. IFNA1 activates IFNAR1+IFNAR2 [CellChatDB, DLRP, HPMR, ICELLNET, SIGNOR; PMID 11698684, 7932753, 15032600, 11278538]
2. IFNA2 (Interferon alpha-2) acts on IFNAR1+IFNAR2 [CellChatDB, DLRP, ICELLNET; PMID 10339405, 11888273, 1834641, 15032600]
3. IFNB1 (Interferon beta) activates IFNAR1+IFNAR2 [CellChatDB, CellPhoneDB, DLRP, HPMR, ICELLNET, SIGNOR; PMID 10395669, 11278538, 1834641, 15032600]
4. IFNA5 (Interferon alpha-5) acts on IFNAR1+IFNAR2 [CellChatDB, DLRP, ICELLNET; PMID 10395669, 21856167, 15032600]
5. IFNA8 (Interferon alpha-8) acts on IFNAR1+IFNAR2 [CellChatDB, DLRP, ICELLNET; PMID 21856167, 8969169, 15032600]
6. IFNW1 (Interferon omega-1) activates IFNAR1+IFNAR2 [CellChatDB, CellPhoneDB, DLRP, HPMR, ICELLNET, SIGNOR; PMID 11278538, 1834641, 15032600]
7. IFNA10 (Interferon alpha-10) acts on IFNAR1+IFNAR2 [CellChatDB, DLRP, ICELLNET; PMID 21856167, 15032600]
8. IFNA14 (Interferon alpha-14) acts on IFNAR1+IFNAR2 [CellChatDB, DLRP, ICELLNET; PMID 21856167, 15032600]
9. IFNA16 (Interferon alpha-16) acts on IFNAR1+IFNAR2 [CellChatDB, DLRP, ICELLNET; PMID 21856167, 15032600]
10. IFNA17 (Interferon alpha-17) acts on IFNAR1+IFNAR2 [CellChatDB, DLRP, ICELLNET; PMID 21856167, 15032600]
11. IFNA21 (Interferon alpha-21) acts on IFNAR1+IFNAR2 [CellChatDB, DLRP, ICELLNET; PMID 21856167, 15032600]
12. IFNA4 (Interferon alpha-4) acts on IFNAR1+IFNAR2 [CellChatDB, DLRP, ICELLNET; PMID 21856167, 15032600]
13. IFNA6 (Interferon alpha-6) acts on IFNAR1+IFNAR2 [CellChatDB, DLRP, ICELLNET; PMID 21856167, 15032600]
14. IFNA7 (Interferon alpha-7) acts on IFNAR1+IFNAR2 [CellChatDB, DLRP, ICELLNET; PMID 21856167, 15032600]
15. IFNE (Interferon epsilon) acts on IFNAR1+IFNAR2 [CellChatDB, CellPhoneDB, ICELLNET; PMID 9208871, 23449591]
16. IFNK (Interferon kappa) acts on IFNAR1+IFNAR2 [CellChatDB, CellPhoneDB, ICELLNET; PMID 9208871, 11514542]

Intercellular roles and location: adhesion, cell adhesion, cell surface, extracellular, plasma membrane, plasma membrane transmembrane, receptor, transmembrane